EC 2.3.1.132: glucarolactone O-hydroxycinnamoyltransferase

Reaction catalysed:
- (E)-sinapoyl-CoA + D-glucono-1,5-lactone = 6-O-[(E)-sinapoyl]-D-glucono-1,5-lactone + CoA
Comments:
- 4-coumaroyl-CoA, feruloyl-CoA and caffeoyl-CoA can also act as donors, more slowly.
Class: Transferases (EC 2.-.-.-) > Acyltransferases (EC 2.3.-.-) > Transferring groups other than amino-acyl groups (EC 2.3.1.-)
Rhea reactions: (E)-sinapoyl-CoA + D-glucono-1,5-lactone = 6-O-[(E)-sinapoyl]-D-glucono-1,5-lactone + CoA (RHEA:14261)
